Compound: Tylosin
KEGG compound C01457

## Properties
  Formula: C46H77NO17
  Exact mass: 915.5192
  Mol weight: 916.10
  Sequence: 0 Mtk  1 Mtd  2 Mtd  3 Man  4 Mte  5 Etk  6 Mtk  7 Man
  Type: PK
  Organism: Streptomyces fradiae
  Gene: 0-2 tylG [UP:O33954]; 3 tylG [UP:O33955]; 4-5 tylG [UP:O33956]; 6 tylG [UP:O33957]; 7 tylG [UP:O33958]

## Reactions
  S-Adenosyl-L-methionine + Macrocin <=> S-Adenosyl-L-homocysteine + Tylosin (R02858, EC 2.1.1.101)

## Pathways
  Biosynthesis of 12-, 14- and 16-membered macrolides (map00522)
  Type I polyketide structures (map01052)
  Metabolic pathways (map01100)
  Biosynthesis of secondary metabolites (map01110)

## Modules
  Tylosin biosynthesis, methylmalonyl-CoA + malonyl-CoA => tylactone => tylosin (M00773)

## Classification
  Compounds with biological roles > Antibiotics > Polyketides and nonribosomal peptides > Macrolides
  Lipids > PK  Polyketides > PK04 Macrolides and lactone polyketides
  Secondary metabolites in pathway maps [br08011.html] > Biosynthetic pathways and modules of secondary metabolites

## Comment
  Same as: D02490

## Cross-references
  CAS: 1401-69-0
  PubChem: 4634
  ChEBI: 17658
  LIPIDMAPS: LMPK04000004
  PDB-CCD: TYK[PDBj]
  J-GLOBAL: J58.426F
